Organism: Homo sapiens
Assembly: Homodimer

Components:
1. PDGFA (Platelet-derived growth factor subunit A, UniProt P04085), 2 copies

Reactome: R-HSA-380761, R-HSA-2426269
PDB structures: 3mjk
Evidence: physical interaction evidence used in manual assertion (ECO:0000353); intact:EBI-15858879
References: PMID 15207811

Complex: Platelet-derived growth factor AA complex
Complex Portal accession: CPX-1874
Also called: PDGF-AA homodimer; PDGF-AA complex; PDGFA homodimer; Platelet-derived growth factor AA homodimer

A-chain of the platelet-derived growth factor (PDGF). Binds to and activates PDGF receptor alpha subunit (PDGFRalpha, P16234) by inducing receptor dimerisation and tyrosine phosphorylation. Is a potent mitogen for cells of mesenchymal origin. Plays an essential role in the regulation of embryonic development, cell proliferation, cell migration, survival and chemotaxis. Required for normal lung alveolar septum formation during embryogenesis, normal development of the gastrointestinal tract, normal development of Leydig cells and spermatogenesis. Required for normal oligodendrocyte development and normal myelination in the spinal cord and cerebellum. Plays an important role in wound healing.

Properties: Homodimer. Binds to PDGF receptor alpha homodimer (CPX-2881). Assembled into disulphide-linked dimers in the endoplasmic reticulum as inactive precursors. Proteolytic processing is necessary for activation and biological function in the exocytic pathway.

Gene Ontology: platelet-derived growth factor complex (GO:1990265); platelet-derived growth factor receptor binding (GO:0005161); growth factor activity (GO:0008083); platelet-derived growth factor receptor-alpha signaling pathway (GO:0035790)